Reaction: 2-Nitro-4-hydroxycinnamate (MNXM165987) + NADP(+) (MNXM5) + H2O (WATER) = 2-Nitrocinnamate (MNXM165989) + H(+) (MNXM1) + O2 (MNXM735438) + NADPH (MNXM738702)
Mass and charge balanced.

The same reaction in each source database:
- SABIO-RK: H+ + NADPH + O2 + 2-Nitrocinnamate = H2O + NADP+ + 2-Nitro-4-hydroxycinnamate

Names: trans-cinnamate 4-monooxygenase
EC numbers: 1.14.14.91 (trans-cinnamate 4-monooxygenase)
Source identifiers: SABIO-RK 13544
MetaNetX MNXR132122
